UDP-N-acetyl-D-galactosamine + G01941 <=> UDP + G13025
KEGG reaction R07616

Equation
UDP-N-acetyl-D-galactosamine + G01941 <=> UDP + G13025

Enzymes
(EC 2.4.1.-)

Orthologs
beta-1,3-N-acetylglucosaminyltransferase 7 (B3GNT7, K09664): human B3GNT7
